Organism: Homo sapiens
Source: CORUM
Cell line: in vitro
Purification: affinity chromatography technology; coimmunoprecipitation; cosedimentation
Reference: PMID 15141025

Subunits (4):
- XRCC2 (X-ray repair cross complementing 2): DNA repair protein XRCC2
- RAD51B (RAD51 paralog B): DNA repair protein RAD51 homolog 2
- RAD51D (RAD51 paralog D): DNA repair protein RAD51 homolog 4
- RAD51C (RAD51 paralog C): DNA repair protein RAD51 homolog 3

Complex: BCDX2 complex
Furthermore, the BCDX2 complex catalyzed the strand-annealing reaction between a long linear ssDNA (1.2 kb in length) and its complementary circular ssDNA. These properties of the BCDX2 complex may be important for its roles in the maintenance of chromosomal integrity (PMID: 15141025).. The subunits from human of AP1 adaptor complex were expressed in E.coli and purified for the further experiments (PMID:15141025).
Synonyms: RAD51B-RAD51C-RAD51D-XRCC2 complex
Functions: DNA binding; ATP binding; nucleus; DNA repair; DNA recombination; DNA damage response
